Degradation of 2,4,6-Trinitrotoluene (TNT): Involvement of Protocatechuate 3,4-Dioxygenase (P34O) in Buttiauxella sp. S19-1
Degradation of 2,4,6-Trinitrotoluene (TNT): Involvement of Protocatechuate 3,4-Dioxygenase (P34O) in Buttiauxella sp. S19-1. Miao Xu, et al. Toxics. 2021 Oct;9(10):231. PMC8540567, F8

Proposed degradation pathway for TNT and ADNT in wild-type Buttiauxella sp. S19-1. TNT is sequentially reduced at its nitro moieties by nitroreductase via ADNT to 2,4,6-aminotoluene. Further de-amination leads to hydroxytoluenes and other unidentified metabolites that are the ring cleavage substrate(s) for P34O to yield TCA cycle metabolites and finally resulting in complete mineralization, adapted from [], 2018, Elsevier.
